References for Supramolecular Channels in Gap Junctions (SC-GJ) Family (TC 1.D.256)
============================================================

Xiao, Q., D. Guan, Y.H. Fu, T. Fan, L. Zhang, Z.T. Li, Y. Zhang, Y. Wang, and J.L. Hou. (2024). Supramolecular Channels Assembled within Intercellular Gaps. J. Am. Chem. Soc. 146: 22869-22873.